GMP biosynthesis in Pseudomonas fluorescens (strain Pf0-1)

Class: Purine metabolism

Sub-pathway: GMP from XMP (L-Gln route)
Step 1 of 1: GMP synthase [glutamine-hydrolyzing], gene guaA (Pfl01_4587), UniProt Q3K7D0, EC 6.3.5.2
  XMP + L-glutamine + ATP + H2O = GMP + L-glutamate + AMP + diphosphate + 2 H(+) [RHEA:11680]
  Evidence for the pathway: by sequence model
